Organism: Homo sapiens

Ligands in cell-cell communication lists:
- RETN (Resistin): listed by CellPhoneDB (via LIANA), CellTalkDB, LIANA consensus, NicheNet v2; PMID 32103204
- ADCYAP1 (Pituitary adenylate cyclase-activating polypeptide): listed by NicheNet v1; predicted
- ADM (Pro-adrenomedullin): listed by NicheNet v1; predicted
- ADM2 (Protein ADM2): listed by NicheNet v1; predicted
- AVP (Vasopressin-neurophysin 2-copeptin): listed by NicheNet v1; predicted
- CALCA (Calcitonin gene-related peptide 1): listed by NicheNet v1; predicted
- CALCB (Calcitonin gene-related peptide 2): listed by NicheNet v1; predicted
- CGA (Glycoprotein hormones alpha chain): listed by NicheNet v1; predicted
- CRH (Corticotropin-releasing hormone): listed by NicheNet v1; predicted
- FSHB (Follitropin subunit beta): listed by NicheNet v1; predicted
- GCG (Pro-glucagon): listed by NicheNet v1; predicted
- GHRH (Somatoliberin): listed by NicheNet v1; predicted
- GIP (Gastric inhibitory polypeptide): listed by NicheNet v1; predicted
- IAPP (Islet amyloid polypeptide): listed by NicheNet v1; predicted
- INSL3 (Insulin-like 3): listed by NicheNet v1; predicted
- LHB (Lutropin subunit beta): listed by NicheNet v1; predicted
- POMC (Pro-opiomelanocortin): listed by NicheNet v1; predicted
- PTH (Parathyroid hormone): listed by NicheNet v1; predicted
- PTHLH (Parathyroid hormone-related protein): listed by NicheNet v1; predicted
- RET (Proto-oncogene tyrosine-protein kinase receptor Ret): listed by NicheNet v1; predicted
- RLN1 (Prorelaxin H1): listed by NicheNet v1; predicted
- RLN2 (Prorelaxin H2): listed by NicheNet v1; predicted
- RLN3 (Relaxin-3): listed by NicheNet v1; predicted
- SCT (Secretin): listed by NicheNet v1; predicted
- TSHB (Thyrotropin subunit beta): listed by NicheNet v1; predicted
- VIP (VIP peptides): listed by NicheNet v1; predicted

Receptor: GPR25
Protein name: C-X-C chemokine receptor GPR25